Source: MetaCyc pathway diagram

Processes:
1. 2-oxoglutarate + trp <=> glu + (indol-3-yl)pyruvate
   catalysed by: tryptophan aminotransferase [cytoplasm]; L-tryptophan transaminase; AAT1 (inhibited by (indol-3-yl)pyruvate); aromatic amino acid aminotransferase I; L-tryptophan aminotransferase
2. NADH + H+ + (indol-3-yl)pyruvate <=> NAD+ + indole-3-lactate
   catalysed by: indole-3-lactate dehydrogenase

The pathway described above is: L-tryptophan degradation IV (via indole-3-lactate)

Identifier: TRPKYNCAT-PWY
